Curated chemical-gene interactions, Comparative Toxicogenomics Database (part 4 of 7)
Organism: Homo sapiens

- the compound inhibits the reaction [GNRH1 protein results in increased secretion of LHB protein] (PMID 3299987)
- the compound inhibits the reaction [[Progesterone co-treated with Estradiol] results in increased secretion of GNRH1 protein] (PMID 10566683)
- GPER1 protein results in decreased susceptibility to the compound (PMID 19911269)
- [the compound co-treated with naringenin] results in decreased expression of GPER1 mRNA (PMID 30153467)
- [the compound co-treated with naringenin] results in decreased expression of GPER1 protein (PMID 30153467)
- the compound inhibits the reaction [Quercetin results in increased expression of GPER1 mRNA] (PMID 32530119)
- the compound promotes the reaction [GPS2 protein binds to TFF1 promoter] (PMID 19858209)
- GRB7 protein results in decreased susceptibility to the compound (PMID 19075277)
- the compound inhibits the reaction [Oleic Acid results in increased expression of GREB1 mRNA] (PMID 38191086)
- the compound promotes the reaction [2-(4-morpholinyl)-8-phenyl-4H-1-benzopyran-4-one results in decreased phosphorylation of GSK3B protein] (PMID 22046442)
- the compound results in decreased phosphorylation of and results in increased expression of GSK3B protein (PMID 23921149)
- GSTP1 protein polymorphism affects the susceptibility to the compound (PMID 15565566)
- [the compound results in increased expression of TGFB1 protein] which results in increased expression of GZMB mRNA (PMID 20145137)
- the compound inhibits the reaction [Estradiol results in decreased expression of HAMP mRNA] (PMID 25686467)
- HIF1A protein results in decreased susceptibility to the compound (PMID 19671742)
- [Tretinoin co-treated with the compound] results in decreased expression of HNRNPAB protein (PMID 17098229)
- [Tretinoin co-treated with the compound] results in increased expression of HNRNPH1 protein (PMID 17098229)
- [Tretinoin co-treated with the compound] results in increased expression of HNRNPH2 protein (PMID 17098229)
- [Tretinoin co-treated with the compound] results in decreased expression of HNRNPH3 protein (PMID 17098229)
- HRG protein results in decreased susceptibility to the compound (PMID 19552798)
- [Tretinoin co-treated with the compound] results in decreased expression of HSP27 protein (PMID 17098229)
- the compound promotes the reaction [Nelfinavir results in increased expression of HSPA5 protein] (PMID 20594311)
- [IFNB1 protein co-treated with the compound] results in increased expression of TXNRD1 protein (PMID 10771088)
- [bicalutamide co-treated with the compound] results in decreased expression of IGF1 protein (PMID 16847815)
- the compound inhibits the reaction [[Estradiol co-treated with Progesterone] results in increased secretion of IGF1 protein] (PMID 15809018)
- the compound inhibits the reaction [Estradiol results in increased secretion of IGF1 protein] (PMID 15809018)
- the compound inhibits the reaction [Estradiol results in increased secretion of IGF2 protein] (PMID 16037384)
- the compound inhibits the reaction [Resveratrol results in increased secretion of IGF2 protein] (PMID 16037384)
- [bicalutamide co-treated with the compound] results in increased expression of IGFBP1 protein (PMID 16847815)
- [bicalutamide co-treated with the compound] results in increased expression of IGFBP3 protein (PMID 16847815)
- IGFBP5 protein results in increased susceptibility to the compound (PMID 20354179)
- the compound promotes the reaction [Resveratrol inhibits the reaction [IL1B protein results in increased secretion of Dinoprostone]] (PMID 15180920)
- [Ubiquinone co-treated with Niacin co-treated with Riboflavin] promotes the reaction [the compound results in decreased expression of IL1B protein] (PMID 17516992)
- the compound inhibits the reaction [Estradiol results in increased expression of IL20 mRNA] (PMID 24758408)
- the compound inhibits the reaction [Estradiol results in increased expression of IL6 mRNA] (PMID 19401270)
- the compound inhibits the reaction [Estradiol results in increased expression of IL6 protein] (PMID 19401270)
- [Ubiquinone co-treated with Niacin co-treated with Riboflavin] promotes the reaction [the compound results in decreased expression of IL6 protein] (PMID 17516992)
- the compound inhibits the reaction [Estradiol results in decreased expression of ITPR1 mRNA] (PMID 19426747)
- the compound inhibits the reaction [IYD protein results in increased metabolism of Monoiodotyrosine] (PMID 33352258)
- alpha-Tocopherol inhibits the reaction [the compound results in increased phosphorylation of JUN protein] (PMID 14645110)
- JUN protein inhibits the reaction [MAPK12 mutant form results in decreased susceptibility to the compound] (PMID 22399296)
- JUN protein results in decreased susceptibility to the compound (PMID 19671742)
- [JUN protein results in increased expression of VEGFA protein] which results in decreased susceptibility to the compound (PMID 19671742)
- [pirfenidone inhibits the reaction [MAPK12 protein results in increased expression of JUN protein]] which results in decreased susceptibility to the compound (PMID 22399296)
- [the compound results in decreased activity of KCNA3 protein] which results in decreased import of Thallium (PMID 21362439)
- the compound binds to and results in decreased activity of KCNH2 protein (PMID 15272206)
- the compound inhibits the reaction [KCNH2 protein results in increased transport of Thallium] (PMID 19583963, 21158687)
- [the compound results in decreased activity of KCNH2 protein] which results in decreased import of Thallium (PMID 21362439)
- the compound inhibits the reaction [Glucose results in decreased activity of [KCNMA1 protein binds to KCNMB1 protein]] (PMID 21413024)
- the compound binds to and results in increased activity of KCNMB1 protein (PMID 21413024)
- the compound inhibits the reaction [Estradiol results in increased expression of KLRC3 mRNA] (PMID 17395694)
- the compound promotes the reaction [NCOA2 protein binds to KLRC3 gene] (PMID 17395694)
- the compound promotes the reaction [NCOA3 protein binds to KLRC3 gene] (PMID 17395694)
- MAP1LC3B protein results in decreased susceptibility to the compound (PMID 20479004)
- the compound promotes the reaction [Nelfinavir results in increased expression of MAP1LC3B protein] (PMID 20594311)
- the compound promotes the reaction [PIN1 protein binds to MAP2K1 protein] (PMID 20479004)
- 2-(2-amino-3-methoxyphenyl)-4H-1-benzopyran-4-one inhibits the reaction [the compound results in increased phosphorylation of and results in increased activity of MAPK1 protein] (PMID 20211987)
- AG 1879 inhibits the reaction [the compound results in increased phosphorylation of and results in increased activity of MAPK1 protein] (PMID 20211987)
- alpha-Tocopherol inhibits the reaction [the compound results in decreased phosphorylation of MAPK1 protein] (PMID 17011908)
- Pertussis Toxin inhibits the reaction [the compound results in increased phosphorylation of and results in increased activity of MAPK1 protein] (PMID 20211987)
- SRC protein promotes the reaction [the compound results in increased phosphorylation of and results in increased activity of MAPK1 protein] (PMID 20211987)
- the compound inhibits the reaction [U 0126 results in decreased phosphorylation of MAPK1 protein] (PMID 27358406)
- the compound results in increased phosphorylation of and results in increased activity of MAPK1 protein (PMID 20211987)
- TP53 protein inhibits the reaction [the compound results in decreased phosphorylation of MAPK1 protein] (PMID 20549698)
- U 0126 inhibits the reaction [the compound results in increased phosphorylation of MAPK1 protein] (PMID 27358406)
- MAPK12 mutant form results in decreased susceptibility to the compound (PMID 22399296)
- the compound results in increased activity of and results in increased expression of MAPK12 protein (PMID 22399296)
- alpha-Tocopherol inhibits the reaction [the compound results in increased activity of MAPK14 protein] (PMID 14645110)
- 2-(2-amino-3-methoxyphenyl)-4H-1-benzopyran-4-one inhibits the reaction [the compound results in increased activity of MAPK3 protein] (PMID 14645110)
- 2-(2-amino-3-methoxyphenyl)-4H-1-benzopyran-4-one inhibits the reaction [the compound results in increased phosphorylation of and results in increased activity of MAPK3 protein] (PMID 20211987)
- AG 1879 inhibits the reaction [the compound results in increased phosphorylation of and results in increased activity of MAPK3 protein] (PMID 20211987)
- alpha-Tocopherol inhibits the reaction [the compound results in decreased phosphorylation of MAPK3 protein] (PMID 17011908)
- alpha-Tocopherol inhibits the reaction [the compound results in increased activity of MAPK3 protein] (PMID 14645110)
- Pertussis Toxin inhibits the reaction [the compound results in increased phosphorylation of and results in increased activity of MAPK3 protein] (PMID 20211987)
- SRC protein promotes the reaction [the compound results in increased phosphorylation of and results in increased activity of MAPK3 protein] (PMID 20211987)
- the compound inhibits the reaction [U 0126 results in decreased phosphorylation of MAPK3 protein] (PMID 27358406)
- the compound results in increased phosphorylation of and results in increased activity of MAPK3 protein (PMID 20211987)
- TP53 protein inhibits the reaction [the compound results in decreased phosphorylation of MAPK3 protein] (PMID 20549698)
- U 0126 inhibits the reaction [the compound results in increased phosphorylation of MAPK3 protein] (PMID 27358406)
- alpha-Tocopherol inhibits the reaction [the compound results in increased activity of MAPK8 protein] (PMID 14645110)
- the compound inhibits the reaction [Estradiol results in increased expression of MAPT protein] (PMID 20579400)
- alpha-Tocopherol inhibits the reaction [the compound results in increased expression of MBP protein] (PMID 14645110)
- [2-(4-morpholinyl)-8-phenyl-4H-1-benzopyran-4-one co-treated with the compound] results in decreased expression of MCL1 mRNA (PMID 22046442)
- [2-(4-morpholinyl)-8-phenyl-4H-1-benzopyran-4-one co-treated with the compound] results in decreased expression of MCL1 protein (PMID 22046442)
- the compound inhibits the reaction [Estradiol results in increased expression of MCM4 mRNA] (PMID 24758408)
- the compound inhibits the reaction [Estradiol results in increased expression of MCM5 mRNA] (PMID 24758408)
- [Tretinoin co-treated with the compound] results in increased expression of MCM6 protein (PMID 17098229)
- the compound inhibits the reaction [Estradiol results in increased expression of MCM7 mRNA] (PMID 24758408)
- MEN1 protein results in decreased susceptibility to the compound (PMID 19847644)
- the compound inhibits the reaction [Estradiol results in increased expression of MERTK mRNA] (PMID 24758408)
- benzyloxycarbonylleucyl-leucyl-leucine aldehyde inhibits the reaction [the compound results in increased degradation of MGMT protein] (PMID 17597106)
- [the compound results in increased degradation of MGMT protein] which results in increased susceptibility to Carmustine (PMID 17597106)
- the compound inhibits the reaction [Estradiol results in decreased expression of MIR34B mRNA] (PMID 22113133)
- [selenomethylselenocysteine co-treated with the compound] results in decreased expression of MKI67 protein (PMID 18855134)
- [the compound co-treated with Anastrozole] results in decreased expression of MKI67 protein (PMID 15767642)
- the compound affects the reaction [Quercetin affects the expression of MMP2 mRNA] (PMID 32530119)
- the compound affects the reaction [Quercetin affects the expression of MMP9 mRNA] (PMID 32530119)
- [the compound results in decreased activity of MTOR protein] which results in decreased phosphorylation of RPS6KB1 protein (PMID 19931998)
- MUC1 protein affects the susceptibility to the compound (PMID 19289846)
- the compound inhibits the reaction [Estradiol results in increased expression of MYC mRNA] (PMID 16051634, 24758408)
- the compound inhibits the reaction [[NRG1 protein co-treated with Estradiol] results in increased expression of MYC protein] (PMID 26502914)
- the compound promotes the reaction [AG 1879 results in decreased expression of MYC protein] (PMID 17186241)
- the compound inhibits the reaction [Estradiol results in increased expression of MYH10 protein] (PMID 16901965)
- [Tretinoin co-treated with the compound] results in increased expression of MYO5A protein (PMID 17098229)
- [Tretinoin co-treated with the compound] results in decreased expression of NANS protein (PMID 17098229)
- NAT1 protein results in decreased susceptibility to the compound (PMID 20628863)
- NCOA3 results in decreased susceptibility to the compound (PMID 21059860)
- the compound promotes the reaction [NCOR1 protein binds to TFF1 promoter] (PMID 19858209)
- the compound promotes the reaction [NCOR1 protein binds to TFF2 promoter] (PMID 20696891)
- the compound inhibits the reaction [Estradiol results in increased expression of NCOR2 mRNA] (PMID 20406620)
- the compound promotes the reaction [NCOR2 protein binds to PGR promoter] (PMID 20406620)
- the compound promotes the reaction [NCOR2 protein binds to TFF1 promoter] (PMID 20406620)
- U 0126 promotes the reaction [the compound inhibits the reaction [Estradiol results in increased expression of NCOR2 mRNA]] (PMID 20406620)
- U 0126 promotes the reaction [the compound promotes the reaction [NCOR2 protein binds to PGR promoter]] (PMID 20406620)
- U 0126 promotes the reaction [the compound promotes the reaction [NCOR2 protein binds to TFF1 promoter]] (PMID 20406620)
- the compound inhibits the reaction [TNF protein results in increased activity of NFKB1 protein] (PMID 15489888)
- the compound inhibits the reaction [TNF protein results in increased activity of [NFKB1 protein binds to RELA protein]] (PMID 15489888)
- the compound inhibits the reaction [TNF protein results in increased degradation of NFKBIA protein] (PMID 15489888)
- Plant Extracts promotes the reaction [the compound inhibits the reaction [Tetradecanoylphorbol Acetate results in increased expression of NOS2 mRNA]] (PMID 20559769)
- the compound inhibits the reaction [Tetradecanoylphorbol Acetate results in increased expression of NOS2 mRNA] (PMID 20559769)
- the compound inhibits the reaction [bisphenol A results in decreased expression of NPHS1 protein] (PMID 33024228)
- the compound inhibits the reaction [bisphenol A results in decreased expression of NPHS2 protein] (PMID 33024228)
- [SR 12813 results in increased activity of NR1I2 protein] which results in decreased susceptibility to the compound (PMID 19746521)
- the compound binds to and results in increased activity of NR1I2 protein (PMID 16054614, 18839173, 33049310)
- the compound inhibits the reaction [Enkephalin, Ala(2)-MePhe(4)-Gly(5)- binds to OPRM1 protein] (PMID 27936172)
- PA2G4 protein results in increased susceptibility to the compound (PMID 20379846)
- PAK1 affects the susceptibility to the compound (PMID 20179234)
- alpha-Tocopherol inhibits the reaction [the compound results in increased cleavage of PARP1 protein] (PMID 14645110)
- SB 203580 inhibits the reaction [the compound results in increased cleavage of PARP1 protein] (PMID 14645110)
- the compound inhibits the reaction [Estradiol results in increased expression of PCNA mRNA] (PMID 24758408)
- the compound inhibits the reaction [Estradiol results in increased expression of PDZK1 mRNA] (PMID 14605097)
- [bisphenol A co-treated with the compound] results in increased expression of PGR mRNA (PMID 30467747)
- PGR protein affects the susceptibility to the compound (PMID 15832264, 18425577)
- PGR protein results in increased susceptibility to the compound (PMID 16000581)
- [selenomethylselenocysteine co-treated with the compound] results in decreased expression of PGR protein (PMID 18855134)
- [the compound co-treated with glyceollin] results in decreased expression of PGR mRNA (PMID 19797619)
- the compound inhibits the reaction [Estradiol results in increased expression of PGR mRNA] (PMID 19434490, 19797619, 20406620)
- U 0126 promotes the reaction [the compound inhibits the reaction [Estradiol results in increased expression of PGR mRNA]] (PMID 20406620)
- PIK3CA gene mutant form affects the susceptibility to the compound (PMID 20479250)
- PIN1 protein results in decreased susceptibility to the compound (PMID 19671742, 20479004)
- PLA2G4A mRNA results in decreased susceptibility to the compound (PMID 21119660)
- the compound inhibits the reaction [Estradiol results in increased expression of PLK1 protein] (PMID 20208560)
- [the compound co-treated with Oleic Acid] results in increased expression of PPARG mRNA (PMID 38191086)
- the compound results in decreased expression of and results in increased phosphorylation of PPARG protein (PMID 27358406)
- [the compound co-treated with bisphenol A] results in increased expression of PPARGC1A mRNA (PMID 30467747)
- the compound inhibits the reaction [Quercetin results in increased expression of PPARGC1A mRNA] (PMID 32530119)
- bisphenol A affects the reaction [the compound affects the expression of PPARGC1B mRNA] (PMID 30467747)
- [bisphenol A co-treated with the compound] results in increased expression of PPARGC1B mRNA (PMID 30467747)
- the compound inhibits the reaction [Quercetin results in increased expression of PPARGC1B mRNA] (PMID 32530119)
- [Tretinoin co-treated with the compound] results in decreased expression of PPIA protein (PMID 17098229)
- [the compound results in increased expression of TGFB1 protein] which results in increased expression of PRF1 mRNA (PMID 20145137)
- [Tretinoin co-treated with the compound] results in decreased expression of PSMA1 protein (PMID 17098229)
- PTEN protein results in increased susceptibility to the compound (PMID 19435893)
- PTGS2 protein results in decreased susceptibility to the compound (PMID 16127422)
- [PTGS2 protein results in increased chemical synthesis of Dinoprostone] which results in decreased susceptibility to the compound (PMID 16127422)
- the compound inhibits the reaction [TNF protein results in increased expression of PTGS2 protein] (PMID 15489888)
- PTPRO protein results in increased susceptibility to the compound (PMID 19095770)
- 2-(2-amino-3-methoxyphenyl)-4H-1-benzopyran-4-one inhibits the reaction [the compound results in decreased phosphorylation of RB1 protein] (PMID 14645110)
- [the compound co-treated with FTI 277] results in decreased phosphorylation of RB1 protein (PMID 12866041)
- [the compound co-treated with FTI 277] results in decreased phosphorylation of RBL2 protein (PMID 12866041)
- the compound inhibits the reaction [RBM17 protein results in decreased susceptibility to Mitoxantrone] (PMID 16061639)
- the compound affects the localization of and results in decreased activity of RELA protein (PMID 16497877)
- the compound inhibits the reaction [TNF protein results in increased activity of RELA protein] (PMID 15489888)
- the compound inhibits the reaction [Estradiol results in increased expression of RET mRNA] (PMID 24758408)
- [Tretinoin co-treated with the compound] affects the expression of SARNP protein (PMID 17098229)
- the compound analog inhibits the reaction [moxestrol results in increased expression of SERPINB9 mRNA] (PMID 10681578)
- [Tretinoin co-treated with the compound] results in increased expression of SFPQ protein (PMID 17098229)
- the compound inhibits the reaction [Estradiol results in increased expression of SGK1 mRNA] (PMID 24758408)
- the compound promotes the reaction [Oleic Acid results in increased expression of SLC27A2 mRNA] (PMID 38191086)
- the compound inhibits the reaction [SLC2A1 protein affects the transport of Glucose] (PMID 14642735)
- the compound inhibits the reaction [SLCO2B1 protein results in increased uptake of Cascade Blue] (PMID 30863990)
- the compound promotes the reaction [Tretinoin results in increased phosphorylation of SMAD2 protein] (PMID 17098229)
- the compound promotes the reaction [Tretinoin results in increased phosphorylation of SMAD3 protein] (PMID 17098229)
- 3,4',5-trimethoxystilbene promotes the reaction [the compound results in decreased expression of SNAI1 protein] (PMID 23921149)
- the compound promotes the reaction [3,4',5-trimethoxystilbene results in decreased expression of SNAI1 protein] (PMID 23921149)
- SNCG protein results in decreased susceptibility to the compound (PMID 20595634)
- SOD2 gene SNP results in increased susceptibility to the compound (PMID 24716840)
- Cholecalciferol inhibits the reaction [the compound promotes the reaction [Oleic Acid results in increased expression of SREBF1 mRNA]] (PMID 38191086)
- the compound promotes the reaction [Oleic Acid results in increased expression of SREBF1 mRNA] (PMID 38191086)
- the compound promotes the reaction [T0901317 results in increased expression of SREBF1 mRNA] (PMID 38191086)
- VDR protein affects the reaction [the compound promotes the reaction [Oleic Acid results in increased expression of SREBF1 mRNA]] (PMID 38191086)
- [SULT1A1 3' UTR SNP affects the activity of SULT1A1 protein] which affects the metabolism of the compound (PMID 30120701, 30120701)
- SULT1A1 protein results in increased metabolism of the compound (PMID 30120701)
- [SULT1A1 protein results in increased metabolism of the compound] which results in increased abundance of 4-hydroxy-N-desmethyltamoxifen (PMID 30120701)
- [SULT1A1 protein results in increased metabolism of the compound] which results in increased abundance of afimoxifene (PMID 30120701)
- [SULT1A1 protein results in increased metabolism of the compound] which results in increased abundance of N-desmethyltamoxifen (PMID 30120701)
- TBX21 protein results in decreased susceptibility to the compound (PMID 20068169)
- [Decitabine results in decreased activity of TERT protein] which results in increased susceptibility to the compound (PMID 18021753)
- the compound inhibits the reaction [Estradiol results in increased activity of TERT protein] (PMID 19561322)
- the compound inhibits the reaction [Estradiol results in increased expression of TERT mRNA] (PMID 16051634)
- the compound inhibits the reaction [Estradiol results in increased expression of TERT mRNA alternative form] (PMID 19501078)
- the compound inhibits the reaction [Metribolone results in increased activity of TERT protein] (PMID 19561322)
- [bisphenol A co-treated with the compound] results in increased expression of TFF1 mRNA (PMID 30467747)
- the compound inhibits the reaction [Estradiol results in increased expression of TFF1 mRNA] (PMID 18310281)
- the compound inhibits the reaction [Estradiol results in increased expression of TFF1 protein] (PMID 20208560, 27163517)
- the compound inhibits the reaction [Quercetin results in increased expression of TFF1 mRNA] (PMID 32530119)
- the compound results in decreased expression of and results in decreased secretion of TFPI protein (PMID 17029634)
- the compound inhibits the reaction [Estradiol results in increased expression of TGFA mRNA] (PMID 24758408)
- [Tretinoin co-treated with the compound] results in increased secretion of TGFB1 protein (PMID 17098229)
- the compound binds to and results in decreased activity of THRA protein (PMID 33049310)
- TIGAR protein results in decreased susceptibility to the compound (PMID 22041887)
- TLE3 protein affects the susceptibility to the compound (PMID 19075277)
- [Ubiquinone co-treated with Niacin co-treated with Riboflavin] promotes the reaction [the compound results in decreased expression of TNF protein] (PMID 17516992)
- [the compound co-treated with TNFSF10 protein] results in decreased expression of TNFRSF10C protein (PMID 17767197)
- [the compound co-treated with TNFSF10 protein] results in decreased expression of TNFRSF10D protein (PMID 17767197)
- the compound results in increased expression of and results in increased secretion of TNFRSF11B protein (PMID 17420779)
- the compound affects the reaction [Quercetin affects the expression of TP53 mRNA] (PMID 32530119)
- [the compound co-treated with naringenin] results in increased expression of TP53 mRNA (PMID 30153467)
- the compound inhibits the reaction [bisphenol A results in increased expression of TP53 protein] (PMID 31681507)
- the compound inhibits the reaction [Estradiol results in increased expression of TP53 protein] (PMID 31681507)
- TP53 gene mutant form results in decreased susceptibility to the compound (PMID 10786679)
- TP53 protein affects the susceptibility to the compound (PMID 15832264)
- TP53 protein results in increased susceptibility to the compound (PMID 20549698)
- 4-O-methyl-12-O-tetradecanoylphorbol 13-acetate inhibits the reaction [the compound inhibits the reaction [TRPV6 protein results in increased uptake of Calcium]] (PMID 19996302)
- the compound inhibits the reaction [TRPV6 protein results in increased uptake of Calcium] (PMID 19996302)
- the compound inhibits the reaction [Estradiol results in increased expression of TUBB3 mRNA] (PMID 19466750)
- UGT1A4 protein results in increased glucuronidation of the compound (PMID 15135306)
- the compound inhibits the reaction [bisphenol A results in decreased expression of VCAM1 protein] (PMID 33024228)
- the compound inhibits the reaction [bisphenol A results in decreased expression of VCL protein] (PMID 33024228)
- the compound inhibits the reaction [Genistein results in increased expression of VDR mRNA] (PMID 12710998)
- the compound inhibits the reaction [Resveratrol results in increased expression of VDR mRNA] (PMID 12710998)
- VEGFA protein results in decreased susceptibility to the compound (PMID 19671742)
- WT1 protein results in decreased susceptibility to the compound (PMID 20204298, 20944147)

Effects on cell and tissue processes:
- [[[the compound results in increased negative regulation of response to drug] which results in decreased susceptibility to the compound] which affects the susceptibility to broussoflavonol B] inhibits the reaction [[[[the compound results in increased negative regulation of response to drug] which results in decreased susceptibility to the compound] which affects the susceptibility to Estradiol] which results in increased activation of protein kinase B activity], in MCF-7 Cells (PMID 34821461)
- [[[the compound results in increased negative regulation of response to drug] which results in decreased susceptibility to the compound] which affects the susceptibility to Estradiol] which results in increased activation of protein kinase B activity, in MCF-7 Cells (PMID 34821461)
- [[[the compound results in increased negative regulation of response to drug] which results in decreased susceptibility to the compound] which affects the susceptibility to G36 compound] inhibits the reaction [[[[the compound results in increased negative regulation of response to drug] which results in decreased susceptibility to the compound] which affects the susceptibility to Estradiol] which results in increased activation of protein kinase B activity], in MCF-7 Cells (PMID 34821461)
- AKT1 protein inhibits the reaction [the compound analog results in increased apoptotic process], in Mammary Glands, Human, Epithelial Cells, Cell Line (PMID 14990993)
- AKT1 protein inhibits the reaction [the compound results in increased apoptotic process], in Mammary Glands, Human, Epithelial Cells, Cell Line (PMID 14990993)
- alpha-Tocopherol inhibits the reaction [the compound results in increased apoptotic process], in Mammary Glands, Human, Cell Line, Tumor (PMID 17011908)
- arachidonic acid 5-hydroperoxide promotes the reaction [the compound results in increased apoptotic process], in K562 Cells (PMID 9742967)
- [ATG5 results in increased autophagy] inhibits the reaction [the compound results in increased apoptotic process], in Mammary Glands, Human, Cell Line, Tumor (PMID 18172760)
- [ATG7 results in increased autophagy] inhibits the reaction [the compound results in increased apoptotic process], in Mammary Glands, Human, Cell Line, Tumor (PMID 18172760)
- azelaic acid inhibits the reaction [[IFNB1 protein co-treated with the compound] results in increased apoptotic process], in Mammary Glands, Human, Cell Line, Tumor (PMID 10771088)
- [BECN1 results in increased autophagy] inhibits the reaction [the compound results in increased apoptotic process], in Mammary Glands, Human, Cell Line, Tumor (PMID 18172760)
- benzyloxycarbonyl-isoleucyl-glutamyl-threonyl-aspartic acid fluoromethyl ketone inhibits the reaction [[methylselenic acid co-treated with the compound] results in increased apoptotic process], in Mammary Glands, Human, Cell Line, Tumor (PMID 18790785)

Compound: Tamoxifen (MeSH D013629)
